Pathway figure: The molecular interactions and signaling pathways involved in the association between TSC and diabetic kidney disease development (by Figdraw)
Paper: The role and mechanism of TSC in kidney diseases: a literature review. Qiulin Luo, et al. BMC Nephrol. 2025;26(NA). PMC12210502, F5
Possible Homo sapiens genes, matched automatically to the figure's text: TSC1, TSC2, MLST8, MTOR, DEPTOR

Caption: Schematic illustration of the molecular interactions and signaling pathways involved in the association between TSC and diabetic kidney disease development (by Figdraw). TSC is a key inhibitor of mTORC1. Abnormal activation of mTORC1 in glomerular podocytes leads to glomerular dysfunction, as well as induces insulin resistance and may promote the progression of diabetic kidney disease. In vitro, insulin-induced activation of PI3K-Akt signaling inhibits TSC1 or TSC2 signaling, which promotes activation of the mTORC1 pathway. Furthermore, in cells with knocked-out TSC1 or TSC2, the mTORC1 pathway was significantly activated, leading to the progression of diabetic kidney disease. When the AMPK pathway is inactivated, it activates the TSC-mTOR signaling pathway, which inhibits the ULK kinase complex and prevents autophagy initiation, thereby exacerbating diabetic kidney disease. TSC: Tuberous sclerosis complex; mTORC1: Mechanistic target of rapamycin complex 1; PI3K-Akt: Phosphoinositide 3-kinase-Protein kinase B; TSC1/TSC2: Tuberous sclerosis complex 1/2; AMPK: AMP-activated Protein Kinase; ULK: Unc−51 Like Autophagy Activating Kinase; DKD: Diabetic kidney disease
